Organism: Escherichia coli
Category: Signaling

Summary
The L-arabinose operon, also called the ara or araBAD operon, is an operon required for the breakdown of the five-carbon sugar, L-arabinose, in Escherichia coli. The L-arabinose operon contains three structural genes: araB, araA, araD (collectively known as araBAD), which encode for three metabolic enzymes that are required for the metabolism of L-arabinose. AraB (ribulokinase), AraA (an isomerase), AraD (an epimerase) produced by these genes catalyse conversion of L-arabinose to an intermediate of the pentose phosphate pathway, D-xylulose-5-phosphate. The structural genes of the L-arabinose operon are transcribed from a common promoter into a single transcript, a mRNA. The expression of the L-arabinose operon is controlled as a single unit by the product of regulatory gene araC and the catabolite activator protein (CAP)-cAMP complex. The regulator protein AraC is sensitive to the level of arabinose and plays a dual role as both an activator in the presence of arabinose and a repressor in the absence of arabinose to regulate the expression of araBAD. AraC protein not only controls the expression of araBAD but also auto-regulates its own expression at high AraC levels. ----------------------------------- Negative regulation of araBAD Negative regulation of L-arabinose operon via AraC protein: When arabinose is absent, cells do not need the araBAD products for breaking down arabinose. Therefore, dimeric AraC acts as a repressor: one monomer binds to the operator of the araBAD gene (araO2), another monomer binds to a distant DNA half site known as araI1. This leads to the formation of a DNA loop. This orientation blocks RNA polymerase from binding to the araBAD promoter. Therefore, transcription of structural gene araBAD is inhibited. ----------------------------------- Positive regulation of araBAD Positive regulation of L-arabinose operon via dimeric AraC and CAP/cAMP: Expression of the araBAD operon is activated in the absence of glucose and in the presence of arabinose. When arabinose is present, both AraC and CAP work together and function as activators. ----------------------------------- Autoregulation of AraC: The expression of araC is negatively regulated by its own protein product, AraC. The excess AraC binds to the operator of the araC gene, araO1, at high AraC levels, which physically blocks the RNA polymerase from accessing the araC promoter. Therefore, the AraC protein inhibits its own expression at high concentrations.

Proteins
Arabinose operon regulatory protein (araC, P0A9E0); DNA-directed RNA polymerase subunit beta (rpoB, P0A8V2); DNA-directed RNA polymerase subunit alpha (rpoA, P0A7Z4); RNA polymerase sigma factor RpoE; Putative conserved protein; RNA polymerase sigma factor; RpoA

Genes in the diagram
CWS33_28580, EL79_1770, araO2

Compounds and other labels in the diagram
araL1; araL2; araO1; araO2; operator; Promoter araBAD; Promoter araC; Protein

References
PMID 20491933

Pathway: Ara operon Inactivation (Autoregulation of AraC) (PW110120)